A drug

[Properties]
- Formula: C33H54O5(C2H4O)n

[Efficacy]
- Supplement (vitamin E)

This drug is Tocophersolan (USAN).
KEGG drug D06174
Also called: Tocofersolan (INN)

[Classification]
- Anatomical Therapeutic Chemical (ATC) classification > A ALIMENTARY TRACT AND METABOLISM > A11 VITAMINS > A11H OTHER PLAIN VITAMIN PREPARATIONS > A11HA Other plain vitamin preparations > A11HA08 Tocofersolan
- New drug approvals in Europe [br08329.html] > European public assessment reports (EPAR) authorised medicine

[Comment]
- n = approximately 22
- Tocopherol derivative
- ATC code: A11HA08

[Cross-references]
- CAS: 9002-96-4
- PubChem: 47207832
- LigandBox: D06174
